A KEGG ortholog group

Functional classification
- Enzymes > 3. Hydrolases > 3.1  Acting on ester bonds > 3.1.1  Carboxylic-ester hydrolases > 3.1.1.61  protein-glutamate methylesterase

This ortholog is K05971.
KEGG ortholog K05971
